Caption: (a) Synthetic pathway; and (b) block diagram for the synthesis of DGEVA.
Paper: Build-To-Specification Vanillin and Phloroglucinol Derived Biobased Epoxy-Amine Vitrimers. Aratz Genua, et al. Polymers (Basel). 2020 Nov;12(11):2645. PMC7697130, SF1
Pathway figure: Synthetic pathway; and (b) block diagram for the synthesis of DGEVA
